The 1,2,3-Triazole Group-containing Compound (1,2,3-TGC) Family (TC 1.D.216)
============================================================

Transporter Classification Database family. Class 1: Channels/Pores; subclass 1.D: Non-Ribosomally Synthesized Channels.

The 1,2,3-Triazole Group-containing Compound (1,2,3-TGC) Family

The activities of compounds 69a–d (see below), inspired by the structure of prodigiosin, and including a 1,2,3-triazole group was explored (Hernando et al. 2018). Iodide transport activity was found to be in the same order as that of the activated CFTR for the most active derivatives 69b,c. These compounds were more efficient when the extracellular pH was slightly acidic, an opposite behaviour to that of CFTR. Considering that CF lung pathophysiology is characterized by abnormally acidic air surface liquid (Coakley et al. 2003), this could be a positive characteristic.

Compounds 69a–d.